Candidate Homo sapiens genes, from OCR of the figure and alias matching: WNT10A, DKKL1, SMO, LRP6, LRP5, APC, CTNNB1, GSK3B, LEF1, TCF7, CD4
Candidate Mus musculus genes, from OCR of the figure and alias matching: Wnt10a, Dkkl1, Smo, Lrp6, Lrp5, Apc, Ctnnb1, Gsk3b, Lef1, Tcf7, Cd4

Caption: Kinetic changes in gene expression of selected components of the Wnt/β-catenin signaling pathway in aging CD8+ T cells. Wnt/β-catenin pathway was generated by Ingenuity Pathway analysis. Adjacent to each step of the pathway are the gene profile plots of old and young CD8+ T cells. Axis labels are the same as in . Red indicates up-regulated genes, blue down-regulated genes.
Paper: Comparative kinetic analyses of gene profiles of naïve CD4+ and CD8+ T cells from young and old animals reveal novel age-related alterations. Noweeda Mirza, et al. Aging Cell. ;10(5):853-867. PMC3919687, F5
Pathway figure: Kinetic changes in gene expression of selected components of the Wnt/Beta-catenin signaling pathway in aging CD8+ T cells
